Caption: Metabolic pathway of azacitidine (AZA) and decitabine (DAC). AZA and DAC undergo multi‐step phosphorylation and are incorporated into DNA and RNA. DAC incorporates into DNA more efficiently than AZA, resulting in DNA hypomethylation via DNMT1 depletion
Paper: Treating Hematological Malignancies With OR‐2100, an Orally Bioavailable Prodrug of Decitabine. Tatsuro Watanabe, et al. Cancer Sci. 2025 Apr;116(4). PMC11967254, F1
Pathway figure: Metabolic pathway of azacitidine (AZA) and decitabine (DAC)
